Reaction: (E)-caffeate + O2 = 2 H(+) + 3-(2-carboxyethenyl)-cis,cis-muconate
Mass and charge balanced.
Compounds:
- (E)-caffeate (MNXM1370997; chebi:57770), C9H7O4, charge -1, SMILES O=C([O-])/C=C/C1=CC(O)=C(O)C=C1
- O2 (MNXM735438; chebi:15379), O2, charge 0, SMILES O=O
- H(+) (MNXM1; mnx:PROTON), H, charge 1, SMILES [H+]
- 3-(2-carboxyethenyl)-cis,cis-muconate (MNXM736029; chebi:57713), C9H5O6, charge -3, SMILES O=C([O-])C=C(/C=C\C(=O)[O-])/C=C\C(=O)[O-]

The same reaction in each source database:
- MetaCyc: trans-caffeate + dioxygen => 2 H+ + 3-(2-carboxyethenyl)-cis,cis-muconate
- Rhea: (E)-caffeate + O2 = 3-(2-carboxyethenyl)-cis,cis-muconate + 2 H(+)
- ModelSEED: O2 + Caffeate = 2 H+ + 3-(2-Carboxyethenyl)-cis,cis-muconate

Names: 3,4-Dihydroxy-trans-cinnamate:oxygen 3,4-oxidoreductase (decyclizing); (decyclizing); 3,4-Dihydroxy-trans-cinnamate:oxygen 3,4-oxidoreductase; 3,4-dihydroxy-trans-cinnamate:oxygen 3,4-oxidoreductase (decyclizing); R03365; caffeate 3,4-dioxygenase
EC numbers: 1.13.11.22 (caffeate 3,4-dioxygenase)
Source identifiers: MetaCyc CAFFEATE-34-DIOXYGENASE-RXN, Rhea 22216, ModelSEED rxn02413
MetaNetX MNXR148125
